One subsystem of OptFlux repository model iFap484, a genome-scale metabolic model of Faecalibacterium prausnitzii: 1 reaction.

Boundary reactions, boundary, both ways: 5-Dehydro-D-gluconate_C6H10O7.

Subsystem: Dehydro-D-gluconate/Exchange